# dimethylpropiothetin dethiomethylase
KEGG ortholog K28068
Symbol: dddW
EC: 4.4.1.3

[Reactions catalysed]
  S,S-Dimethyl-beta-propiothetin <=> Dimethyl sulfide + Acrylic acid (R02574)

[Pathways]
  Sulfur metabolism (map00920)
  Metabolic pathways (map01100)
  Microbial metabolism in diverse environments (map01120)
  Sulfur cycle (map01320)

[Functional classification]
  Enzymes > 4. Lyases > 4.4  Carbon-sulfur lyases > 4.4.1  Carbon-sulfur lyases (only sub-subclass identified to date) > 4.4.1.3  dimethylpropiothetin dethiomethylase

[Cross-references]
  COG: COG1917
  GO: 0047869

[References]
  Todd JD et al. DddW, a third DMSP lyase in a model Roseobacter marine bacterium, Ruegeria pomeroyi DSS-3. ISME J 6:223-6 (2012) doi:10.1038/ismej.2011.79
